Jasmonate-mediated stress and developmental responses
Robustness in jasmonate signaling: mechanisms of concerted regulation and implications for crop improvement. Ke Zhou, et al. aBIOTECH. 2025 Dec;6(4). PMC12647438, F1

Overview of jasmonate-mediated stress and developmental responses. Pattern recognition receptors (PRRs) on the cell surface recognize input signals from plant interactions with their environment (biotic/abiotic) or developmental processes. PRR activation initiates intracellular signaling cascades, including mitogen-activated protein kinase (MAPK) signaling, calcium signaling, and reactive oxygen species (ROS) production, as well as other pathways. However, it is still unclear how these signaling events connect to the induction of jasmonic acid (JA) signal. The enzymatic conversion of linolenic acid (LA) to JA occurs in plastids and peroxisomes. The resulting JA is transported to the cytoplasm, where it is conjugated to form the active signal molecule JA-Ile. In the nucleus, JA-Ile promotes COI1–JAZ complex formation, triggering JAZ ubiquitination and proteasomal degradation. JAZ degradation liberates transcription factors like MYC2 from repression, enabling the expression of JA-responsive genes crucial for development and stress adaptation. Furthermore, negative regulators induced by MYC2, such as the inhibitory receptor SYR2, transcription factor JAM, JA-Ile catabolic enzymes, and newly synthesized JAZ proteins, act to dampen JA signaling intensity. Abbreviations: Microbe-associated molecular patterns (MAMPs), damage-associated molecular patterns (DAMPs), herbivore-associated molecular patterns (HAMPs), mitogen-activated protein kinase (MAPK), linolenic acid (LA), hexadecatrienoic acid (HA), lipoxygenase (LOX), allene oxide synthase (AOS), allene oxide cyclase (AOC), 2,3-dinor-12-oxo-10,15(Z)-phytodienoic acid (dnOPDA), 4,5-didehydro-JA (4,5-ddh-JA), OPDA reductase 3 (OPR3), OPDA reductase 2 (OPR2), jasmonate resistant 1 (JAR1), 12-oxo-phytodienoic acid (OPDA), β-oxidation (β-ox), jasmonoyl-L-isoleucine (JA-Ile), OPDA transporter 1 (OPDAT1), COMATOSE (CTS), jasmonate transporter 1 (JAT1), systemin receptor 2 (SYR2), coronatine insensitive 1 (COI1), jasmonate-associated VQ-motif gene 1 (JAV1), jasmonate-ZIM domain (JAZ), jasmonate-associated MYC2-like (JAM), 12-carboxy-JA-Ile (12COOH-JA-Ile), 12-hydroxy-JA-Ile (12OH-JA-Ile), methyl jasmonate (MeJA)
